XMP + Pyrophosphate = Xanthine + D-5-Phospho-ribosyl 1-diphosphate ( Purine nucleotides and Nucleosides metabolism )
Source: INOH, through Pathway Commons. Organism: Homo sapiens.
Genes (1): HPRT1
Small molecules (4): 5'-xanthylic acid; 5-O-phosphono-alpha-D-ribofuranosyl diphosphate; Diphosphate; Xanthine
Pathway Commons derived these pairs by rule from the database's reactions. Any PMIDs belong to those reactions, and may not test the pair. Where INOH names a whole class, such as kinases, every member is listed, tested or not.

Binary relations derived from the pathway's reactions:
Each of Xanthine, 5'-xanthylic acid, 5-O-phosphono-alpha-D-ribofuranosyl diphosphate is consumed under control of HPRT1.
Each of Xanthine, 5-O-phosphono-alpha-D-ribofuranosyl diphosphate is used to produce 5'-xanthylic acid.
5'-xanthylic acid is used to produce 5-O-phosphono-alpha-D-ribofuranosyl diphosphate, Xanthine.
HPRT1 controls production of 5'-xanthylic acid, 5-O-phosphono-alpha-D-ribofuranosyl diphosphate, Xanthine.
Xanthine reacts with 5-O-phosphono-alpha-D-ribofuranosyl diphosphate.
Diphosphate reacts with 5'-xanthylic acid.